Pathway figure: Cardiomyocytes and fructolytic pathway are strongly affected in P7 hearts
Paper: Characterizing the Key Metabolic Pathways of the Neonatal Mouse Heart Using a Quantitative Combinatorial Omics Approach. Maciej M. Lalowski, et al. Front Physiol. 2018;9:365. PMC5904546, Figure 6
Text mining of the figure suggests these Homo sapiens genes: HK1, HK2, PFKFB2, ALDOA, ALDOC, TG

Caption: Proliferation of cardiomyocytes and fructolytic pathway are strongly affected in P7 hearts. (A) Hypoxia condition (3% O2) increases the cardiomyocyte proliferation rate. The cardiomyocytes were isolated from P1 hearts and kept in hypoxia chamber for 24 h. The number of proliferative cardiomyocytes stained by Ki-67 and MHC was counted. n = 10, respectively. Mann-Whitney U-test, *p < 0.05. 3407 (normoxia) and 3,072 (hypoxia) cells / per group were counted, (B) The network overview of sugar metabolism with two functional modules depicting Fructose, mannose and galactose metabolism and Glycolysis, gluconeogenesis and Pyruvate metabolism. The downregulation of fructose in P7 hearts was observed in metabolomics experiments, marked by rectangular, (C) The representation of a fructose downregulation in P7 hearts. Box and whiskers plot, the median, lower 25% and upper 75% percentiles and minimum and maximum values are shown. Welch's Two-Sample t-test, **p < 0.01, *p < 0.05. Glucose levels are shown in comparison, (D) The overview of the fructolysis/glycolysis pathways with affected targets. The downregulated metabolites (Fructose, Fru; dihydroxyaceton phosphate, DHAP), enzymes (Phosphofructokinase-2, Pfkfb2; ketohexokinase isoform c, Khk-c; Aldolase a/c, Aldoa/c measured in MSE experiments) and transporters (Glut1/Slc2a1; Mct4/Slc16a3) are indicated with an arrow. Lac, lactate; Pyruvate (Pyr), Mct4, monocarboxylate transporter, LDH, lactate dehydrogenase, (E) The downregulation of Glut1, Mct4, Khk-c and Pfkfb2 at the mRNA level was assessed by q-PCR, by comparing the RNA abundance from tissue samples derived from P1 and P7 hearts. Ct values were normalized to the level of a housekeeping gene 18S in each measurement, n = 10. Mann-Whitney U-test, ***p < 0.001.
